Organism: Homo sapiens
Category: Metabolite Pathway / Drug Action

Description:
Ipratropium is an anticholinergic drug used in the control of symptoms related to bronchospasm in chronic obstructive pulmonary disease (COPD). It can be found under the brand names Atrovent, Combivent, and Ipravent. It is commonly administered through inhalation which allows producing a local effect without presenting a significant systemic absorption. Ipratropium acts as an antagonist of the muscarinic acetylcholine receptor. This effect produces the inhibition of the parasympathetic nervous system in the airways and hence, inhibit their function. The function of the parasympathetic system in the airway is to generate bronchial secretions and constriction and hence, the inhibition of this action can lead to bronchodilation and fewer secretions. At the cellular level, the diameter of the airways is controlled by the release of acetylcholine into the muscle cells causing them to contract and producing a narrow airway. Thus administration of ipratropium stops the activity of acetylcholine in the smooth muscle preventing the contraction and producing relaxed airways. Possible side effects of using trospium may include bladder pain, back pain, blurred vision, and dry mouth.

Proteins:
Inositol 1,4,5-trisphosphate receptor type 1 (ITPR1, Q14643); Protein kinase C alpha type (PRKCA, P17252); Voltage-dependent P/Q-type calcium channel subunit alpha-1A (CACNA1A, O00555); Voltage-dependent L-type calcium channel subunit beta-1 (CACNB1, Q02641); Voltage-dependent calcium channel subunit alpha-2/delta-2 (CACNA2D2, Q9NY47); Myosin light chain kinase, smooth muscle (MYLK, Q15746); Muscarinic acetylcholine receptor M3 (CHRM3, P20309); Myosin light chain 3 (MYL3, P08590); Calmodulin-1 (CALM1, P0DP23); Phospholipase; Calmodulin; Kinase

Genes in the diagram:
GNAQ, PLCB1, PPP1CB

Compounds and other labels in the diagram:
Calcium; diacylglycerol; Inhibition; Inositol 1,4,5-trisphosphate; Magnesium; Manganese; Phosphatidylinositol 4,5-bisphosphate; Protein; Trospium

References:
PMID 29126136, PMID 30085570, PMID 28546381, PMID 6385987, PMID 7925473, PMID 12508121, PMID 3417683, PMID 3357795, PMID 2789520, PMID 11118617, PMID 10760467, PMID 9628581, PMID 10198165, PMID 8575746, PMID 9160829, PMID 7945203, PMID 7852357

Pathway: Trospium Action Pathway (SMP0126377, PW127972)